# Wiskott-Aldrich Syndrome protein family
Organism: Homo sapiens
Source: HGNC, mainclass

Members (12):
JMY, WAS, WASF1, WASF2, WASF3, WASH2P, WASH3P, WASH4P, WASH6P, WASHC1, WASL, WHAMM